ModelSEED biochemistry: compounds

a mycolate (cpd44117): synonyms a mycolic acid; MetaCyc MYCOLIC-ACIDS
a methyl-branched fatty acid (cpd44118): MetaCyc Methyl-Branched-Fatty-Acids
Octose (cpd44119): synonyms OCT; MetaCyc Glyco-CT-Superclass-OCT
Heptose (cpd44120): MetaCyc Glyco-CT-Superclass-HEP
13-HOTrE(gamma) (cpd44121): formula C18H29O3, charge -1, mass 293.425; SMILES CCCCCC(O)/C=C/C=C\C/C=C\CCCCC(=O)[O-]; InChIKey HNBLUNXZQNJFRB-YSHIPJNPSA-M; synonyms (6Z,9Z,11E)-13-hydroxyoctadeca-6,9,11-trienoate; 13-hydroxy-6Z,9Z,11E-octadecatrienoate; MetaCyc CPD-24717
Hexadecose (cpd44122): synonyms S16; MetaCyc Glyco-CT-Superclass-S16
9-HOTrE (cpd44123): formula C18H29O3, charge -1, mass 293.425; SMILES CC/C=C\C/C=C\C=C\C(O)CCCCCCCC(=O)[O-]; InChIKey RIGGEAZDTKMXSI-CUHSZNQNSA-M; synonyms (+/-)9-HOTE; (+/-)9-HOTrE; (10E,12Z,15Z)-9-hydroxyoctadeca-10,12,15-trienoate; 9-HOTE; 9-hydroxy-10E,12Z,15Z-octadecatrienoiate; MetaCyc 9-HOTrE; reaction: H2O + 9-HOTrE => 2 GSH + 9(S)-HPOT (rxn58642)
13-HOTrE(alpha) (cpd44124): formula C18H29O3, charge -1, mass 293.425; SMILES CC/C=C\CC(O)/C=C/C=C\CCCCCCCC(=O)[O-]; InChIKey KLLGGGQNRTVBSU-JDTPQGGVSA-M; synonyms (+/-)13-HOTE(alpha); (+/-)13-HOTrE(alpha); (9Z,11E,15Z)-13-hydroxyoctadeca-9,11,15-trienoate; 13-HOTE(alpha); 13-OH-9Z,11E,15Z-octadecatrienoate; 13-hydroxy-9Z,11E,15Z-octadecatrienoate; MetaCyc CPD-24716
Tridecose (cpd44125): synonyms S13; MetaCyc Glyco-CT-Superclass-S13
Tetrose (cpd44126): synonyms TET; MetaCyc Glyco-CT-Superclass-TET
a C27 brassinosteroid (cpd44127): MetaCyc C27-Brassinosteroids
Glyco-CT Base Types (cpd44128): MetaCyc Glyco-CT-Base-Types
Glyco-CT Substituents (cpd44129): MetaCyc Glyco-CT-Substituents
a  mineralocorticoid (cpd44130): MetaCyc Mineralocorticoids
a brassinosteroid (cpd44131): MetaCyc Brassinosteroids
a progestogen (cpd44132): MetaCyc Progestogens
a steroidal estrogen (cpd44133): MetaCyc Steroidal-Estrogens
a  glucocorticoid (cpd44134): MetaCyc Glucocorticoids
an androgen (cpd44135): MetaCyc Androgens
an estrogen (cpd44137): MetaCyc Estrogens
a sugar (cpd44138): MetaCyc Sugar-Group
an insect hormone (cpd44139): MetaCyc INSECT-HORMONES
a plant hormone (cpd44140): MetaCyc Plant-Hormones
a polyprenol group (cpd44141): MetaCyc Polyprenol-Groups
an oligopeptide (cpd44142): MetaCyc Oligopeptide-Group
a 4-hydroxysteroid (cpd44143): formula C19H32O, charge 0, mass 276.461; SMILES CC12CCCC1C1CCC3C(O)CCCC3(C)C1CC2; InChIKey HEGJUOCNFOFQSY-UHFFFAOYSA-N; MetaCyc 4-Hydroxy-Steroids
a 17-beta-hydroxysteroid (cpd44144): formula C19H32O, charge 0, mass 276.461; SMILES CC12CCCCC1CCC1C2CCC2(C)C1CC[C@@H]2O; InChIKey QUKZBUCPOSYYFO-HNLWTILRSA-N; MetaCyc 17-beta-Hydroxysteroids
a ring (cpd44145): MetaCyc Rings
D-psicofuranose (cpd44146): formula C6H12O6, charge 0, mass 180.157; SMILES OC[C@H]1OC(O)(CO)[C@H](O)[C@@H]1O; InChIKey RFSUNEUAIZKAJO-JDJSBBGDSA-N; MetaCyc D-psicofuranose
a glycan group (cpd44147): MetaCyc Glycan-Groups
a 27-hydroxy steroid (cpd44148): formula C26H40O3, charge 0, mass 400.6; SMILES CC1=C(CO)C(=O)OC(C(C)C2CCC3C2CCC2C4CCCCC4CCC23)C1; InChIKey XPGOCGHAUVDXHG-UHFFFAOYSA-N; MetaCyc 27-Hydroxy-Steroids; reaction: UDP-glucose + a 27-hydroxy steroid <=> UDP + H+ + a sterol 27-beta-D-glucoside (rxn58579)
a bufadienolide glycoside (cpd44149): MetaCyc Bufadienolide-Glycosides
a cardenolide glycoside (cpd44150): MetaCyc Cardenolide-Glycosides
a simple group (cpd44151): MetaCyc Simple-Groups
a phosphopantotheine-containing protein group (cpd44152): MetaCyc Phosphopantotheine-Proteins-Group
a nucleoside phosphate group (cpd44153): MetaCyc Nucleoside-Phosphate-Groups
a C28 brassinosteroid (cpd44154): MetaCyc C28-Brassinosteroids
a C28 3beta-hydroxysteroid (cpd44155): formula C28H50O, charge 0, mass 402.702; SMILES CC(C)C(C)CCC(C)C1CCC2C3CCC4C[C@@H](O)CCC4(C)C3CCC12C; InChIKey ARYTXMNEANMLMU-HFDUOMAPSA-N; MetaCyc C28-3-beta-hydroxysteroid
a glucosiduronic acid (cpd44157): synonyms glucosiduronate; MetaCyc Glucosiduronic-acids
3-hydroxybutanoyl-CoA (cpd44160): formula C25H38N7O18P3S, charge -4, mass 849.593; SMILES CC(O)CC(=O)SCCNC(=O)CCNC(=O)C(O)C(C)(C)COP(=O)([O-])OP(=O)([O-])OC[C@H]1O[C@@H](n2cnc3c(N)ncnc32)[C@H](O)[C@@H]1OP(=O)([O-])[O-]; InChIKey QHHKKMYHDBRONY-LRJFFYKASA-J; MetaCyc 3-Hydroxybutanoyl-CoAs
a [glycerolipid]-11,12-methyleneoctadecanoate (cpd44161): formula C19H35OR, charge 0; SMILES *C(=O)CCCCCCCCCC1CC1CCCCCC; MetaCyc Lipid-11-12-methyleneoctadecanoate
a [glycerolipid]-stearate (cpd44162): formula C18H35OR, charge 0; SMILES *C(=O)CCCCCCCCCCCCCCCCC; MetaCyc Stearoyl-lipid
methyl-D-glucoside (cpd44163): formula C7H14O6, charge 0, mass 194.184; SMILES COC1O[C@H](CO)[C@@H](O)[C@H](O)[C@H]1O; InChIKey HOVAGTYPODGVJG-WLDMJGECSA-N; MetaCyc CPD0-1666
N-acetyl-beta-D-glucosaminyl-(1->3)-D-galactose (cpd44164): formula C14H25NO11, charge 0, mass 383.352; SMILES CC(=O)N[C@H]1[C@H](O[C@H]2[C@@H](O)[C@@H](CO)OC(O)[C@@H]2O)O[C@H](CO)[C@@H](O)[C@@H]1O; InChIKey IXWNIYCPCRHGAE-STAIZENMSA-N; synonyms beta-D-GlcNAc-(1->3)-D-Gal; lacto-N-biose II; MetaCyc Lacto-N-Biose-II
a fucoside (cpd44165): formula C6H11O5R, charge 0; SMILES *OC1OC(C)C(O)C(O)C1O; MetaCyc Fucosides
a carbohydrate acid derivative (cpd44166): MetaCyc Carbohydrate-acid-derivatives
a rhamnoside (cpd44167): MetaCyc Rhamnosides
a peptidoglycan with N-acetylmuramoyl-pentapeptide at the non-reducing end (cpd44168): formula C31H50N7O15R2, charge -1; SMILES *O[C@H]1O[C@H](CO)[C@@H](O)[C@H](O[C@H](C)C(=O)N[C@@H](C)C(=O)N[C@H](CCC(=O)N[C@@H](CCCC(*)[NH3+])C(=O)N[C@H](C)C(=O)N[C@H](C)C(=O)[O-])C(=O)[O-])[C@H]1NC(C)=O; MetaCyc NAcMur-Peptide-Peptidoglycan; reaction: H2O + Peptidoglycans <=> a peptidoglycan with N-acetylmuramoyl-pentapeptide at the non-reducing end + a peptidoglycan with N-acetyl-beta-D-glucosamine at the reducing end (rxn60338)
a carbohydrate lactone (cpd44169): MetaCyc Carbohydrate-lactones
[beta-D-glucuronosyl-(1->3)-N-acetyl-alpha-D-galactosaminyl]n-diphospho-ditrans,octacis-undecaprenol (cpd44170): formula C83H129N2O29P2R, charge -4; SMILES *O[C@@H]1[C@H](O)[C@@H](O)[C@H](O[C@H]2[C@@H](O)[C@@H](CO)O[C@H](O[C@@H]3[C@H](O)[C@@H](O)[C@H](O[C@H]4[C@@H](O)[C@@H](CO)O[C@H](OP(=O)([O-])OP(=O)([O-])OC/C=C(/C)CC/C=C(/C)CC/C=C(/C)CC/C=C(/C)CC/C=C(/C)CC/C=C(/C)CC/C=C(/C)CC/C=C(/C)CC/C=C(\C)CC/C=C(\C)CCC=C(C)C)[C@@H]4NC(C)=O)O[C@@H]3C(=O)[O-])[C@@H]2NC(C)=O)O[C@@H]1C(=O)[O-]; synonyms [beta-D-GlcA-(1->3)-alpha-D-GalNAc]n-diphospho-ditrans,octacis-undecaprenol; MetaCyc CPD-19347
a polysaccharide derivative (cpd44171): MetaCyc Polysaccharide-Derivatives
an acylsugar (cpd44173): MetaCyc ACYLSUGAR
a carbohydrate phosphate (cpd44174): MetaCyc Carbohydrate-phosphates
N-3-epoxysuccinamoyl-(S)-2,3-diaminopropanoate (cpd44176): formula C7H11N3O5, charge 0, mass 217.181; SMILES NC(=O)C1OC1C(=O)NC[C@H]([NH3+])C(=O)[O-]; InChIKey LQRXQGMIBGPNBY-WXJVFSNFSA-N; synonyms Nbeta-epoxysuccinamoyl-(S)-2,3-diaminopropanoate; MetaCyc CPD-18314
a C-glycosyl compound (cpd44177): synonyms a C-glycoside; MetaCyc C-Glycosyl-Compounds
an alpha-D-Galp-(1->3)-alpha-L-Araf-[arabinogalactan] (cpd44179): formula C11H19O10R, charge 0; SMILES *O[C@@H]1O[C@@H](CO)[C@H](O[C@H]2O[C@H](CO)[C@H](O)[C@H](O)[C@H]2O)[C@H]1O; MetaCyc CPD-24483; reaction: H2O + an alpha-D-Galp-(1->3)-alpha-L-Araf-[arabinogalactan] <=> a cleaved type II arabinogalactan + alpha-D-Galp-(1->3)-L-Araf (rxn57115)
a glycosylated dolichol (cpd44180): MetaCyc Glycosylated-Dolichols
a beta-L-Arap-(1->3)-alpha-L-Ara-[arabinogalactan] (cpd44182): formula C10H17O9R, charge 0; SMILES *O[C@@H]1O[C@@H](CO)[C@H](O[C@H]2OC[C@H](O)[C@H](O)[C@H]2O)[C@H]1O; MetaCyc CPD-24485; reaction: H2O + a beta-L-Arap-(1->3)-alpha-L-Ara-[arabinogalactan] <=> a cleaved type II arabinogalactan + beta-L-Arap-(1->3)-L-Araf (rxn60528)
a carbohydrate derivative (cpd44183): MetaCyc Carbohydrate-Derivatives
an N-acetyl-beta-D-glucosaminyl-(1,3)-[N-acetyl-beta-D-glucosyl-(1,6)]-beta-D-galactosyl-(1,4)-N-acetyl-beta-D-glucosaminyl-R (cpd44184): formula C30H50N3O21R, charge 0; SMILES *O[C@@H]1O[C@H](CO)[C@@H](O[C@@H]2O[C@H](CO[C@@H]3O[C@H](CO)[C@@H](O)[C@H](O)[C@H]3NC(C)=O)[C@H](O)[C@H](O[C@@H]3O[C@H](CO)[C@@H](O)[C@H](O)[C@H]3NC(C)=O)[C@H]2O)[C@H](O)[C@H]1NC(C)=O; synonyms an N-acetyl-beta-D-glucosaminyl-1,3-[N-acetyl-beta-D-glucosyl-1,6]-beta-D-galactosyl-1,4-N-acetyl-D-glucosaminyl-[glycoprotein]; MetaCyc CPD-19683
a carbohydrate-containing antibiotic (cpd44185): MetaCyc Carbohydrate-containing-antibiotics
a carbohydrate (cpd44186): MetaCyc Carbohydrates
a medium-chain (3S)-3-hydroxyacyl-CoA (cpd44187): formula C27H41N7O18P3RS, charge -4; SMILES *CCC[C@H](O)CC(=O)SCCNC(=O)CCNC(=O)[C@H](O)C(C)(C)COP(=O)([O-])OP(=O)([O-])OC[C@H]1O[C@@H](n2cnc3c(N)ncnc32)[C@H](O)[C@@H]1OP(=O)([O-])[O-]; MetaCyc Medium-Chain-3S-Hydroxyacyl-CoAs; reaction: a medium-chain (3S)-3-hydroxyacyl-CoA <=> H2O + TRANS-D2-ENOYL-COA (rxn57502)
a cholanate (cpd44189): synonyms a cholanic acid; MetaCyc Cholanates
17,18-diHETE (cpd44191): formula C20H31O4, charge -1, mass 335.462; SMILES CCC(O)C(O)C/C=C\C/C=C\C/C=C\C/C=C\CCCC(=O)[O-]; InChIKey XYDVGNAQQFWZEF-JPURVOHMSA-M; synonyms (5Z,8Z,11Z,14Z)-17,18-dihydroxyeicosa-5,8,11,14-tetraenoate; (5Z,8Z,11Z,14Z)-17,18-dihydroxyeicosa-5,8,11,14-tetraenoic acid; (5Z,8Z,11Z,14Z)-17,18-dihydroxyeicosatetraenoic acid; (5Z,8Z,11Z,14Z)-17,18-dihydroxyicosa-5,8,11,14-tetraenoic acid; (5Z,8Z,11Z,14Z)-17,18-dihydroxyicosatetraenoic acid; 17(18)-DiHETE; 17,18-dihydroxyarachidonate; 17,18-dihydroxyarachidonic acid; MetaCyc 17-18-DiHETE; reaction: H2O + 17,18-epoxy-(5Z,8Z,11Z,14Z)-eicosatetraenoate <=> 17,18-diHETE (rxn59014)
11,12-diHETE (cpd44192): formula C20H31O4, charge -1, mass 335.462; SMILES CC/C=C\C/C=C\CC(O)C(O)C/C=C\C/C=C\CCCC(=O)[O-]; InChIKey DNPZYIPMAWRQQE-BVILWSOJSA-M; synonyms (+/-)11,12-diHETE; (5Z,8Z,14Z,17Z)-11,12-dihydroxyicosa-5,8,14,17-tetraenoate; MetaCyc 11-12-DiHETE
8,9-diHETE (cpd44193): formula C20H31O4, charge -1, mass 335.462; SMILES CC/C=C\C/C=C\C/C=C\CC(O)C(O)C/C=C\CCCC(=O)[O-]; InChIKey NXFSSCYFERVGJQ-JJUYGIQRSA-M; synonyms (+/-)8,9-diHETE; (5Z,11Z,14Z,17Z)-8,9-dihydroxyicosa-5,11,14,17-tetraenoate; MetaCyc 8-9-DiHETE
5,6-diHETE (cpd44194): formula C20H31O4, charge -1, mass 335.462; SMILES CCCCC/C=C\C\C=C/C=C/C=C/C(O)C(O)CCCC(=O)[O-]; InChIKey UVZBUUTTYHTDRR-JIXRGSAKSA-M; synonyms (+/-)5,6-diHETE; (57E,9E,11Z,14Z)-5,6-dihydroxyicosa-7,9,11,14-tetraenoate; 5,6-dihydroxy-(7E,9E,11Z,14Z)-icosatetraenoate; MetaCyc 5-6-diHETE
5,11-diHETE (cpd44195): formula C20H31O4, charge -1, mass 335.462; SMILES CCCCC/C=C\C=C\C(O)C/C=C\C=C\C(O)CCCC(=O)[O-]; InChIKey GVBURXXHWSCJSI-PWHUUBEXSA-M; synonyms (+/-)5,11-diHETE; (6E,8Z,12E,14Z)-5,11-dihydroxyicosa-6,8,12,14-tetraenoate; (6E,8Z,12E,14Z)-5,11-dihydroxyicosatetraenoate; 5,11-dihydroxy-(6E,8Z,12E,14Z)-eicosatetraenoate; MetaCyc 5-11-DiHETE
8,15-diHETE (cpd44196): formula C20H31O4, charge -1, mass 335.462; SMILES CCCCCC(O)/C=C/C=C\C=C\C(O)C/C=C\CCCC(=O)[O-]; InChIKey NNPWRKSGORGTIM-RCDCWWQHSA-M; synonyms (+/-)8,15-diHETE; (5Z,9E,11Z,13E)-8,15-dihydroxyicosa-5,9,11,13-tetraenoate; (5Z,9E,11Z,13E)-8,15-dihydroxyicosatetraenoate; 8,15-dihydroxy-(5Z,9E,11Z,13E)-eicosatetraenoate; MetaCyc 8-15-DiHETE; reaction: O2 + 15(S)-HETE + Donor-H2 <=> H2O + Acceptor + 8,15-diHETE (rxn60721)
5,15-diHETE (cpd44197): formula C20H31O4, charge -1, mass 335.462; SMILES CCCCCC(O)/C=C/C=C\C/C=C\C=C\C(O)CCCC(=O)[O-]; InChIKey UXGXCGPWGSUMNI-PCTZFDORSA-M; synonyms (+/-)5,15-diHETE; (6E,8Z,11Z,13E)-5,15-dihydroxyicosatetraenoate; 5,15-dihydroxy-(6E,8Z,11Z,13E)-eicosatetraenoate; MetaCyc 5-15-DiHETE
14,15-diHETE (cpd44198): formula C20H31O4, charge -1, mass 335.462; SMILES CCCCCC(O)C(O)/C=C/C=C/C=C\C/C=C\CCCC(=O)[O-]; InChIKey RFCYXKNVYQOCTM-WPLIEXFTSA-M; synonyms (+/-)14,15-diHETE; (5Z,8Z,10E,12E)-14,15-dihydroxyeicosatetraenoate; (5Z,8Z,10E,12E)-14,15-dihydroxyicosa-5,8,10,12-tetraenoate; (5Z,8Z,10E,12E)-14,15-dihydroxyicosatetraenoate; 14,15-dihydroxy-(5Z,8Z,10E,12E)-eicosatetraenoate; 14,15-dihydroxy-(5Z,8Z,10E,12E)-icosatetraenoate; MetaCyc 14-15-DiHETE; reaction: H2O + 14,15-epoxy-(5Z,8Z,11Z,17Z)-eicosatetraenoate <=> 14,15-diHETE (rxn60230)